Organism: Thermotoga petrophila RKU-1
Source: RegPrecise 3
Regulator type: Transcription factor
Regulation mode: repressor
Size: 7 genes in 4 operons
Method: comparative genomics reconstruction; positions are relative to the first gene's start codon

Regulated operons:
Operon nrdG-nrdD
  Sites: CAACAATTTTTTGAGA at -91 (score 4.1); CCACAATATATTGTGG at -61 (score 5.3)
  nrdG (Tpet_0535): Anaerobic ribonucleoside-triphosphate reductase-activating protein
  nrdD (Tpet_0536): Anaerobic ribonucleoside-triphosphate reductase (EC 1.17.4.2)
Operon nrdJ-TM0119-TM0120
  Sites: CTACCAAATGTTGAAT at -64 (score 4.3); ACACAATATGTTGTTA at -34 (score 5)
  nrdJ (Tpet_0806): B12-dependent ribonucleotide reductase (EC 1.17.4.1)
  TM0119 (Tpet_0805): Predicted acetamidase/formamidase
  TM0120 (Tpet_0804): Predicted oxidoreductase
Operon TM0152
  Sites: ATACAATATACGGTAT at -140 (score 4.6); ATACTACAAAATGTAC at -109 (score 3.8)
  TM0152 (Tpet_0773): Conserved hypothetical protein
Operon metE
  Sites: ACACAACATGTGGTAT at -55 (score 4.8); ATACAACAAATGGAGG at -25 (score 4.3)
  metE (Tpet_1489): 5-methyltetrahydropteroyltriglutamate-homocysteine methyltransferase (EC 2.1.1.14)

Regulon: NrdR regulon
Biological process: Deoxyribonucleotide biosynthesis
Effector: Deoxyribonucleotides
Regulator family: NrdR
Regulator locus tag: Tpet_1003
Regulog: NrdR - Thermotogales
